retina development in camera-type eye enabled by sacs Drer
Organism: Danio rerio
Type: Gene Ontology causal activity model

Activities:
1. activity of sacs [mutant phenotype: PMID 39778749]
   is causally upstream of or within retina development in camera-type eye [mutant phenotype: PMID 39778749]

Gene products: sacs